An enzyme

## Reaction
- NAD + (deoxyribonucleotide)n-3'-hydroxyl + 5'-phospho-(deoxyribonucleotide)m = (deoxyribonucleotide)n+m + AMP + beta-nicotinamide D-nucleotide (overall reaction)
- (1a) NAD + [DNA ligase]-L-lysine = [DNA ligase]-N6-(5'-adenylyl)-L-lysine + beta-nicotinamide D-nucleotide
- (1b) [DNA ligase]-N6-(5'-adenylyl)-L-lysine + 5'-phospho-(deoxyribonucleotide)m = 5'-(5'-diphosphoadenosine)-(deoxyribonucleotide)m + [DNA ligase]-L-lysine
- (1c) (deoxyribonucleotide)n-3'-hydroxyl + 5'-(5'-diphosphoadenosine)-(deoxyribonucleotide)m = (deoxyribonucleotide)n+m + AMP

## Reactions in KEGG
- NAD+ + DNA(n) + 5'-Phospho-DNA(m) <=> AMP + Nicotinamide D-ribonucleotide + DNA(n+m) (R00382)

## Substrates
- NAD; (deoxyribonucleotide)n-3'-hydroxyl; 5'-phospho-(deoxyribonucleotide)m; [DNA ligase]-L-lysine; [DNA ligase]-N6-(5'-adenylyl)-L-lysine; 5'-(5'-diphosphoadenosine)-(deoxyribonucleotide)m

## Products
- (deoxyribonucleotide)n+m; AMP; beta-nicotinamide D-nucleotide; [DNA ligase]-N6-(5'-adenylyl)-L-lysine; 5'-(5'-diphosphoadenosine)-(deoxyribonucleotide)m; [DNA ligase]-L-lysine

Name of this enzyme: DNA ligase (NAD+)
EC 6.5.1.2
Class: Ligases > Forming phosphoric-ester bonds > Ligases that form phosphoric-ester bonds (only sub-subclass identified to date)
Systematic name: poly(deoxyribonucleotide)-3'-hydroxyl:5'-phospho-poly(deoxyribonucleotide) ligase (NAD+)
Also called: polydeoxyribonucleotide synthase (NAD+); polynucleotide ligase (NAD+); DNA repair enzyme (ambiguous); DNA joinase (ambiguous); polynucleotide synthetase (nicotinamide adenine dinucleotide); deoxyribonucleic-joining enzyme (ambiguous); deoxyribonucleic ligase (ambiguous); deoxyribonucleic repair enzyme (ambiguous); deoxyribonucleic joinase (ambiguous); DNA ligase (ambiguous); deoxyribonucleate ligase (ambiguous); polynucleotide ligase (ambiguous); deoxyribonucleic acid ligase (ambiguous); polynucleotide synthetase (ambiguous); deoxyribonucleic acid joinase (ambiguous); DNA-joining enzyme (ambiguous); polynucleotide ligase (nicotinamide adenine dinucleotide); poly(deoxyribonucleotide):poly(deoxyribonucleotide) ligase (AMP-forming, NMN-forming)

## Comment
- The enzyme, typically found in bacteria, catalyses the ligation of DNA strands with 3'-hydroxyl and 5'-phosphate termini, forming a phosphodiester and sealing certain types of single-strand breaks in duplex DNA. Catalysis occurs by a three-step mechanism, starting with the activation of the enzyme by NAD+, forming a phosphoramide bond between adenylate and a lysine residue. The adenylate group is then transferred to the 5'-phosphate terminus of the substrate, forming the capped structure 5'-(5'-diphosphoadenosine)-[DNA]. Finally, the enzyme catalyses a nucleophilic attack of the 3'-OH terminus on the capped terminus, which results in formation of the phosphodiester bond and release of the adenylate. RNA can also act as substrate, to some extent. cf. EC 6.5.1.1, DNA ligase (ATP), EC 6.5.1.6, DNA ligase (ATP or NAD+), and EC 6.5.1.7, DNA ligase (ATP, ADP or GTP).

## Orthologs
- DNA ligase (NAD+) (ligA, ligB, K01972): E. coli ligA, ligB

## History
- EC 6.5.1.2 created 1972, modified 1976, modified 2016

## References
- Zimmerman SB et al. Enzymatic joining of DNA strands: a novel reaction of diphosphopyridine nucleotide. Proc Natl Acad Sci U S A 57:1841-8 (1967) PMID:4291949
- Little JW et al. Enzymatic joining of DNA strands, II. An enzyme-adenylate intermediate in the dpn-dependent DNA ligase reaction. Proc Natl Acad Sci U S A 58:2004-11 (1967) PMID:4295585
- Modorich P and Lehman IR. Deoxyribonucleic acid ligase. A steady state kinetic analysis of the reaction catalyzed by the enzyme from Escherichia coli. J Biol Chem 248:7502-11 (1973) PMID:4355585
- Modrich P et al. Deoxyribonucleic acid ligase. Isolation and physical characterization of the homogeneous enzyme from Escherichia coli. J Biol Chem 248:7495-501 (1973) PMID:4355584
- Uphoff S et al. Single-molecule DNA repair in live bacteria. Proc Natl Acad Sci U S A 110:8063-8 (2013) PMID:23630273
